Regulator: PYY
Type: protein
Organism: Homo sapiens
Identifier: P10082
Protein name: Peptide YY

Targets:
PYY up-regulates NPY4R by binding. PMID 7592911
PYY up-regulates NPY5R by binding. PMID 11825645